A KEGG ortholog group

Reactions catalysed:
* UDP-D-galactose + IV2Fuc-nLc4Cer <=> UDP + Type II B antigen (R06029)
* UDP-N-acetyl-D-galactosamine + IV2Fuc-Lc4Cer <=> UDP + Type IA glycolipid (R06167)
* UDP-D-galactose + IV2Fuc-Lc4Cer <=> UDP + Type IB glycolipid (R06168)
* UDP-N-acetyl-D-galactosamine + IV2Fuc-nLc4Cer <=> UDP + Type II A antigen (R06187)
* UDP-D-galactose + VI2Fuc-nLc6 <=> UDP + G00083 (R06190)
* UDP-N-acetyl-D-galactosamine + G00074 <=> UDP + Type IIIAb (R06191)
* UDP-N-acetyl-D-galactosamine + VI2Fuc-nLc6 <=> UDP + G00072 (R06193)
* UDP-N-acetyl-D-galactosamine + Type IIIH glycolipid <=> UDP + Type IIIA glycolipid (R06197)
* Globo-H + UDP-N-acetyl-D-galactosamine <=> Globo-A + UDP (R13171)
* Globo-H + UDP-D-galactose <=> Globo-B + UDP (R13172)

Pathways:
* Glycosphingolipid biosynthesis - lacto and neolacto series (map00601)
* Glycosphingolipid biosynthesis - globo and isoglobo series (map00603)
* Metabolic pathways (map01100)

Functional classification:
* KEGG Orthology (KO) > Brite Hierarchies > Protein families: metabolism > Glycosyltransferases
* Enzymes > 2. Transferases > 2.4  Glycosyltransferases > 2.4.1  Hexosyltransferases > 2.4.1.37  fucosylgalactoside 3-alpha-galactosyltransferase
* Enzymes > 2. Transferases > 2.4  Glycosyltransferases > 2.4.1  Hexosyltransferases > 2.4.1.40  glycoprotein-fucosylgalactoside alpha-N-acetylgalactosaminyltransferase
* Glycosyltransferases > Glycan extension > ABO blood group
* Glycosyltransferase reactions [br08203.html] > Galactosyltransferase reactions
* Glycosyltransferase reactions [br08203.html] > N-Acetylgalactosaminyltransferase reactions

This ortholog is histo-blood group ABO system transferase.
KEGG ortholog K00709
Symbol: ABO
EC: 2.4.1.40, 2.4.1.37

Genes in model organisms:
* Homo sapiens (human): ABO
* Mus musculus (house mouse): Abo
* Rattus norvegicus (rat): Abo, Abo2, Abo3

Cross-references:
* GO: 0004380 0004381
* CAZy: GT6

References:
* Cailleau-Thomas A et al. Cloning of a rat gene encoding the histo-blood group A enzyme. Tissue expression of the gene and of the A and B antigens. Eur J Biochem 269:4040-7 (2002) doi:10.1046/j.1432-1033.2002.03094.x
